Tropate (cpd01035) in ModelSEED biochemistry

formula C9H9O3, charge -1, mass 165.0; SMILES O=C([O-])C(CO)c1ccccc1; InChIKey JACRWUWPXAESPB-UHFFFAOYSA-M

Synonyms: 3-hydroxy-2-phenylpropanoate; Tropic acid; alpha-(Hydroxymethyl)phenylacetic acid

KEGG C01456; MetaCyc TROPATE; ChEBI 17000

Formed in:
- H2O + Atropine => H+ + Tropine + Tropate (rxn02542, EC 3.1.1.10)
- H2O + Daturine => H+ + Tropine + Tropate (rxn02543)
- H2O + (E)-Cinnamate <=> Tropate (rxn04575)
- L-Phenylalanine => Tropate (rxn39766)